# Tocainide Drug Metabolism Action Pathway (PW145148)

Organism: Homo sapiens
Category: Drug Action

## Compounds and other labels in the diagram
Tocainide